RS 100329
Rattus norvegicus, Comparative Toxicogenomics Database, MeSH C120711

Interactions in context:
- RS 100329 binds to and results in decreased activity of ADRA1A protein (PMID 19566752)
